diras1a (ZFIN:ZDB-GENE-030131-5788)
GO-CAM causal activity model. Organism: Danio rerio.

Annotated activities:
- diras1a acts causally upstream of or within trigeminal ganglion development [mutant phenotype: PMID 26635085]
- diras1a acts causally upstream of or within neuron development [mutant phenotype: PMID 26635085]